MNXR160008: O-antigen group O:51 polymerase yielding a long O antigen chain length (25 repeat units)

Reaction: Periplasmic O antigen group O:51 polysaccharide with a long chain length (25 repeat units) + 24 undecaprenyl diphosphate = 25 Periplasmic O antigen group O:51 repeat unit on undecaprenyl diphosphate carrier
Not balanced or not checked.

The same reaction in each source database:
- BiGG OA51PL (O-antigen group O:51 polymerase yielding a long O antigen chain length (25 repeat units)): 24 Undecaprenyl diphosphate + Periplasmic O antigen group O:51 polysaccharide with a long chain length (25 repeat units) = 25 Periplasmic O antigen group O:51 repeat unit on undecaprenyl diphosphate carrier
